(Glc)1 (GlcA)2 (GlcNAc6Ac)1 (*)2
KEGG glycan G11473

Properties:
* Composition: (Glc)1 (GlcA)2 (GlcNAc6Ac)1 (*)2

Cross-references:
* GlyTouCan: G80960NU
* JCGGDB: JCGG-STR017056

References:
* Kondakova AN et al. New structures of the O-specific polysaccharides of Proteus. 2. Polysaccharides containing O-acetyl groups. Biochemistry (Mosc) 67:201-11 (2002) PMID:11952416
